SynGO synapse annotation of Pias3
GO-CAM causal activity model. Organism: Mus musculus.
Rationale: Figure 2, 4: cultured hippocampal and cortical neurons were stained for PIAS3, synaptophysin (SYP) and PSD95 (DLG4) and imaged using both confocal and SIM super-resolution microscopy. PIAS3 was mostly localized to the nucleus with some cytoplasmic localization, but also showed partial co-localization with pre- and post-synaptic marker proteins. Detection levels of PIAS3 at the synapse were generally lower than PIAS1.. Experimental description: M&M: "For the preparation of primary hippocampal and cortical neurons we employed the protocol previously described by Colnaghi et al.26 Dissected hippocampi and cortexes from two-day-old CD1 mice were incubated ..." antibody: PIAS3 76 μg/mL (D5F9 XP; Cell Signaling)
Gene products: Pias3

Annotated activities:
1. activity of Pias3 [PMID 34459572]
   occurs in: postsynaptic cytosol (part of glutamatergic synapse (part of hippocampal formation)) [PMID 34459572]
2. activity of Pias3 [PMID 34459572]
   occurs in: postsynaptic cytosol (part of glutamatergic synapse (part of cerebral cortex)) [PMID 34459572]